Notch signaling
Homo sapiens pathway, WikiPathways WP268
Classified as: Notch signaling pathway

The Notch signaling pathway is an evolutionarily conserved, intercellular signaling mechanism essential for proper embryonic development in all metazoan organisms in the Animal kingdom. The Notch proteins (Notch1-Notch4 in vertebrates) are single-pass receptors that are activated by the Delta (or Delta-like) and Jagged/Serrate families of membrane-bound ligands. They are transported to the plasma membrane as cleaved, but otherwise intact polypeptides. Interaction with ligand leads to two additional proteolytic cleavages that liberate the Notch intracellular domain (NICD) from the plasma membrane. The NICD translocates to the nucleus, where it forms a complex with the DNA binding protein CSL, displacing a histone deacetylase (HDAc)-co-repressor (CoR) complex from CSL. Components of an activation complex, such as MAML1 and histone acetyltransferases (HATs), are recruited to the NICD-CSL complex, leading to the transcriptional activation of Notch target genes.

Proteins on this pathway have targeted assays available via the CPTAC Assay Portal.

Interactions (the order is not curated; it follows the arrows of the diagram):
1. (MAML1, CREBBP, GCN5L2 (KAT2A), MAML3, PCAF (KAT2B)) -> (RBPSUHL (RBPJL), RBPJ)
2. (RBPSUHL (RBPJL), RBPJ) is linked to SKIP (INPP5K) [nucleus]
3. (DVL3, DVL2, DVL1) -| (NOTCH3, NOTCH2, NOTCH4, NOTCH1)
4. (NOTCH3, NOTCH2, NOTCH4, NOTCH1) -> (DTX3, DTX2, DTX3L, DTX1, DTX4)
5. (NOTCH3, NOTCH2, NOTCH4, NOTCH1) -> NICD [nucleus]
6. (NOTCH3, NOTCH2, NOTCH4, NOTCH1) -> [MAPK signaling pathway] (dashed line)
7. NICD [nucleus] -> DNA [nucleus]
8. DNA [nucleus] -> (HES5, HES1)
9. DNA [nucleus] -> PTCRA [nucleus]
10. (NUMB (LOC101928143), NUMBL) -| (NOTCH3, NOTCH2, NOTCH4, NOTCH1)
11. (DLL3, DLL1, DLL4) -> (NOTCH3, NOTCH2, NOTCH4, NOTCH1) (promoted by (LFNG, RFNG, MFNG))
12. (PSEN2, APH1B, TNF, APH1A, NCSTN, PSEN1) -> (NOTCH3, NOTCH2, NOTCH4, NOTCH1)
13. (JAG2, JAG1) -| (NOTCH3, NOTCH2, NOTCH4, NOTCH1)
14. ADAM17 -> (NOTCH3, NOTCH2, NOTCH4, NOTCH1)

Also drawn, without a connecting line: (HDAC1, NCOR2, CIR (KCNJ5), CTBP1, CTBP2, HDAC2)

Genes and proteins (46): MAML1, PSEN2, APH1B, RBPJL, DVL3, DTX3, DLL3, JAG2, HDAC1, JAG1, DTX2, LOC101928143, LFNG, NCOR2, TNF, PTCRA, DVL2, CREBBP, DTX3L, KAT2A, APH1A, NOTCH3, DTX1, ADAM17, NOTCH2, DLL1, RBPJ, DVL1, DLL4, NUMBL, RFNG, NCSTN, NOTCH4, NOTCH1, KCNJ5, CTBP1, INPP5K, MFNG, HES5, HES1, DTX4, PSEN1, MAML3, CTBP2, KAT2B, HDAC2

Linked pathways: MAPK signaling pathway
Diagram labels: Notch Intracellular Domain; g-secretase complex; co-repressor complex
Notes on components:
- RBPJ: aka RBP-Jkappa aka CBF1. Serves as a co-factor for the processed notch receptor after translocation to the nucleus to activate down-stream notch transcription. PMID: 15187023. In the nucleus, NIC (processed notch) regulates transcription through association with the DNA-binding protein RBP-J (also known as CBF1, KBF2, or CSL). The primary gene targets of RBP-J include members of the hairy and enhancer of split (HES) and hairy related transcription factor (HRT) families of basic-helix-loop-helix transcriptional repressors. In the absence of NIC, RBP-J actively represses transcription by way of recruitment of a corepressor complex.8 Nuclear translocation of NIC leads to dissociation of repressor proteins from RBP-J and formation of a coactivator complex.9-13. PMID: 15194757. RBP-J is a downstream target of the Notch pathway, a conserved signal transduction pathway that is important in development and cell fate determination (43). The intracellular domain (ICD) of activated Notch is released from the membrane through proteolytic cleavage and is translocated to the nucleus, where it is directed to target promoters through interaction with RBP-J (47, 68). RBP-J is a repressor in the ground state; its interaction with Notch ICD relieves this repression and turns on target genes. Interestingly, KSHV is not the only virus that has parasitized this pathway. Several viral transcription factors, e.g., EBNA2 and EBNA3 of Epstein-Barr virus and the 13S isoform of adenovirus E1A, are known to bind and activate target genes via RBP-J interactions (1, 22, 25, 26, 29). In all cases, the viral proteins target the same (central repressive) domain of RBP-J that is targeted by Notch, although KSHV RTA is capable of interactions with an additional region of RBP-J in vitro (33). RBP-J can bind RTA and recruit it to its cognate recognition site; when this happens, the activation function of RTA can relieve RBP-J-mediated repression and upregulate expression of the targeted gene. EMSA studies reveal that both sites A and C can bind to RBP-J; sequence inspection reveals that site A is a novel functional variant of known RBP-J recognition sites.  
References:
- Weinmaster G (1997) The ins and outs of notch signaling. Mol Cell Neurosci. PMID 9245493